Curated chemical-gene interactions, Comparative Toxicogenomics Database
Organism: Caenorhabditis elegans

Effects on cell and tissue processes:
- [graphene oxide affects neurotransmitter biosynthetic process] which results in decreased abundance of the compound, in Body Regions (PMID 31862286)
- [lead nitrate affects neurotransmitter biosynthetic process] which results in decreased abundance of the compound, in Body Regions (PMID 31862286)
- [Valproic Acid affects neurotransmitter biosynthetic process] which results in decreased abundance of the compound, in Body Regions (PMID 31862286)

Compound: Tyramine (MeSH D014439)
